Pathway figure: Genes of innate immunity and the biological response to inhaled ozone
Paper: Genes of innate immunity and the biological response to inhaled ozone. Zhuowei Li, et al. J Biochem Mol Toxicol. ;27(1):3-16. PMC3733118, F2
Text mining of the figure suggests these Homo sapiens genes: TLR4, CD44, IL6, TIRAP, MYD88
Text mining of the figure suggests these Mus musculus genes: Tlr4, Cd44, Il6, Tirap, Myd88

Caption: Ozone inhalation results in hyaluronan fragments with molecular weight lower than 300KD in the airspace, which is recognized to have immunostimmulatory properties. Both ozone and HA fragments can prime macrophage-derived innate immunity through trafficking oftlr4 to cell surface membrane. Hyaluronan interaction with the tlr4-cd44 complex on cell surface results in activation of the MyD88-tirap signaling pathway resulting in NF-κB activation and both the transcription of pro-inflammatory factors and the development of AHR.
